MNXR204304: reaction in the MetaNetX namespace

Reaction: PMF [side 1] + cholate [side 1] = PMF [side 2] + cholate [side 2]
Mass and charge balanced. Transport between compartments.
Compounds:
- PMF (MNXM01; mnx:PMF), H, charge 1, SMILES [H+]
- cholate (MNXM1371683; chebi:29747), C24H39O5, charge -1, SMILES C[C@H](CCC(=O)[O-])[C@H]1CC[C@H]2[C@@H]3[C@H](O)C[C@@H]4C[C@H](O)CC[C@]4(C)[C@H]3C[C@H](O)[C@]12C

The same reaction in each source database:
- VMH BIACt1: Cholate [extracellular] + h [extracellular] => h [cytosol] + Cholate [cytosol]
- VMH BIACt1pp: Cholate [periplasm] + h [periplasm] => h [cytosol] + Cholate [cytosol]
